PPP1R35: innate immunity interactions
Curated in InnateDB. Organism: Homo sapiens.

PPP1R35 interacts with EGR1 (physical association; PPP1R35 dna). chromatin immunoprecipitation assay, monocyte, peripheral blood, PMID 19374776